MNXR167067: reaction in the MetaNetX namespace

Reaction: reduced [NADPH--hemoprotein reductase] + O2 + glycyrrhetaldehyde = oxidized [NADPH--hemoprotein reductase] + glycyrrhetinate + H2O
Not balanced or not checked.

The same reaction in each source database:
- Rhea 35511: glycyrrhetaldehyde + reduced [NADPH--hemoprotein reductase] + O2 = glycyrrhetinate + oxidized [NADPH--hemoprotein reductase] + H2O + 2 H(+)
